superpathway of 1D-myo-inositol hexakisphosphate biosynthesis (plants)

Organisms with evidence: Arabidopsis thaliana
Source: PlantCyc 17.0

Identifier: PWY-6555
Pathway class: Phytate Biosynthesis
Sub-pathways: 1D-myo-inositol hexakisphosphate biosynthesis V (from Ins(1,3,4)P3); 1D-myo-inositol hexakisphosphate biosynthesis I (from Ins(1,4,5)P3)
Linked pathways: D-myo-inositol (1,3,4)-trisphosphate -> D-myo-inositol (1,3,4)-trisphosphate biosynthesis; D-myo-inositol (1,4,5)-trisphosphate -> D-myo-inositol (1,4,5)-trisphosphate biosynthesis
Expected taxonomic range: Viridiplantae
References: PMID 14568069, 9838040, 15700415, 9114007, 9334307

Summary:
General Background phytate (phytate, phytic acid) is one of the most prevalent forms of phosphorylated inositols in the eukaryotic cell, with a total concentration of 15-100 μM [PMID 3426614, 1684044, 8435066]. It's cellular distribution is not completely known - some of it is soluble, some is "wall-papered" around membranes, while some is bound to proteins [PMID 9838040]. In plant seeds, large amount of phytate are complexed with cations and deposited as globular inclusions in membrane-bound storage bodies [PMID 15700415]. The compound has been proposed to have a number of signaling roles, including regulation of insulin exocytosis [PMID 9114007], regulation of nuclear mRNA export [PMID 10390371, 10683435], binding of the clathrin assembly proteins AP2 and AP3 [PMID 1849645, 1371119], inhibition of clathrin cage assembly [PMID 7814377, 7829485], and inhibition of serine and threonine protein phosphatases that are thought to regulate L-type Ca2+ channels [PMID 9334307]. About This Pathway In plant cells phytate serves as a storage form of myo-inositol, phosphate and mineral nutrients for utilization during seed germination and seedling growth. It is deposited within single-membrane storage organelles referred to as protein bodies and is usually present as mixed complexes with different cations, including K+, Mg2+, Ca2+, Fe2+, and Zn2+, known as phytin [PMID 11590064, 8744268]. Although phytin only makes up about 1% of the seed weight, it may contain up to 80% of the total seed phosphorus [PMID 15700415]. Phytate is also present in other plant tissues and organs such as pollen, roots, tuber and turions in smaller quantities [PMID 14568069]. One phytate biosynthetic pathway found in plants proceeds from D-myo-inositol (1,4,5)-trisphosphate (produced by phospholipase C) as described in 1D-myo-inositol hexakisphosphate biosynthesis I (from Ins(1,4,5)P3) by a series of successive phosphorylations carried out by only two enzymes, inositol polyphosphate multiple-kinase 2α and inositol polyphosphate multiple-kinase 2β, encoded by IPK2α and IPK2β, respectively. The ultimate product of these phosphorylation reactions is D-myo-inositol 1,3,4,5,6-pentakisphosphate, which is phophorylated to to phytate by another kinase, polyphosphate 2-kinase (IPK1). A second, indirect pathway, has been suggested to occur via D-myo-inositol (1,3,4)-trisphosphate. The pathway is indirect because D-myo-inositol (1,3,4)-trisphosphate itself is produced from D-myo-inositol (1,4,5)-trisphosphate (see D-myo-inositol (1,3,4)-trisphosphate biosynthesis). However, once formed, D-myo-inositol (1,3,4)-trisphosphate can be phosphorylated by myo-inositol-1,3,4-trisphosphate 5/6-kinase (ITPK1), an enzyme that does not recognize D-myo-inositol (1,4,5)-trisphosphate as substrate [PMID 14568069]. The products of ITPK1 are then phosphorylated further by the same enzymes used in 1D-myo-inositol hexakisphosphate biosynthesis I (from Ins(1,4,5)P3).

Reactions in order:
[1D-myo-inositol hexakisphosphate biosynthesis V (from Ins(1,3,4)P3)]
1. D-myo-inositol (1,3,4)-trisphosphate + ATP => H+ + D-myo-inositol (1,3,4,6)-tetrakisphosphate + ADP (EC 2.7.1.159; 2.7.1.133-RXN)
   enzyme: inositol-1,3,4-trisphosphate 5/6-kinase [Arabidopsis thaliana], encoded by AT4G33770, AT2G43980
   enzyme: Ins(1,3,4)P3 6-kinase [Arabidopsis thaliana], encoded by AT5G16760; evidence: PMID 9126335. Note: The Arabidopsis thaliana gene AT5g16760 encodes a protein with Ins(1,3,4) 5-/6-kinase activity. AtIpk1 was recombinantly expressed in E.coli and purified to test its substrate specificity. The enzyme was shown to use Ins(1,3,4)P3 as a substrate to produce Ins(1,3,4,5)P4 and Ins(1,3,4,6)P4 in a 3:1 ratio. No evidence of the phosphorylation of Ins(1,4,5)P3, Ins(1,4)P2, Ins(1)P, Ins(2)P, Ins(3)P or cyclic Ins(1,2)P by the recombinant protein was found.
   enzyme: inositol-1,3,4-trisphosphate 5/6-kinase [Arabidopsis thaliana], encoded by AT4G08170; evidence: PMID 23595027
2. D-myo-inositol (1,3,4,6)-tetrakisphosphate + ATP => H+ + D-myo-inositol 1,3,4,5,6-pentakisphosphate + ADP (EC 2.7.1.140; 2.7.1.140-RXN)
   enzyme: polyphosphate 5-kinase [Arabidopsis thaliana], encoded by IPK2β (AT5G61760); evidence: PMID 16107538, 12226109. Note: The Arabidopsis thaliana gene IPK2β encodes a protein with inositol polyphosphate 6-/3-/5-kinase activity. AtIpk2β's 6-/3-kinase activity is predominant, and this enzyme was shown to convert Ins(1,4,5)P3 to Ins(1,3,4,5,6)P5, predominantly via an Ins(1,4,5,6)P4 intermediate. This enzyme was also shown to display a novel 5-kinase activity towards Ins(1,3,4,6)P4 and Ins(1,2,3,4,6)P5. The protein was recombinantly expressed in E.coli and purified to test its substrate specificity. The enzyme was also shown to restore inositol polyphosphate production and the temperature-sensitive growth of ipk2Δ yeast mutant lacking but not that of yeast mutants ipk1Δ or kcs1Δ.
   enzyme: polyphosphate 5-kinase [Arabidopsis thaliana], encoded by IPK2α (AT5G07370); evidence: PMID 16107538, 12226109. Note: The Arabidopsis thaliana gene IPK2α encodes a protein with inositol polyphosphate 6-/3-/5-kinase activity. AtIpk2α 6-/3-kinase activity is predominant, and this enzyme was shown to convert Ins(1,4,5)P3 to Ins(1,3,4,5,6)P5, predominantly via an Ins(1,4,5,6)P4 intermediate. This enzyme was also shown to display a novel 5-kinase activity towards Ins(1,3,4,6)P4 and Ins(1,2,3,4,6)P5. The protein was recombinantly expressed in E.coli and purified to test its substrate specificity. The enzyme was also shown to restore inositol polyphosphate production and the temperature-sensitive growth of ipk2Δ yeast mutant lacking but not that of yeast mutants ipk1Δ or kcs1Δ.
3. D-myo-inositol (1,3,4)-trisphosphate + ATP <=> H+ + D-myo-inositol (1,3,4,5)-tetrakisphosphate + ADP (EC 2.7.1.159; 2.7.1.139-RXN)
   enzyme: inositol-1,3,4-trisphosphate 5/6-kinase [Arabidopsis thaliana], encoded by AT4G33770, AT2G43980
   enzyme: Ins(1,3,4)P3 5-kinase [Glycine max], gene not recorded
   enzyme: Ins(1,3,4)P3 5-kinase [Arabidopsis thaliana], encoded by AT5G16760; evidence: PMID 9126335. Note: The Arabidopsis thaliana gene AT5g16760 encodes a protein with Ins(1,3,4) 5-/6-kinase activity. AtIpk1 was recombinantly expressed in E.coli and purified to test its substrate specificity. The enzyme was shown to use Ins(1,3,4)P3 as a substrate to produce Ins(1,3,4,5)P4 and Ins(1,3,4,6)P4 in a 3:1 ratio. No evidence of the phosphorylation of Ins(1,4,5)P3, Ins(1,4)P2, Ins(1)P, Ins(2)P, Ins(3)P or cyclic Ins(1,2)P by the recombinant protein was found.
   enzyme: myo-inositol polyphosphate kinase [Zea mays], encoded by Ipk; evidence: PMID 12586875. Note: The activity of the myo-inositol polyphosphate kinase (ZmIpk) encoded by the Zea mays lpa2 gene was assessed by heterologous expression in E.coli. The purified recombinant protein was shown, in vitro, to catalyze the phosphorylation of Ins(1,3,4)P3, Ins(3,5,6)P3, Ins(3,4,5,6)P4 and Ins(1,2,5,6)P4. Although the protein is thought to possess a 1-kinase activity allowing the conversion of Ins(3,5,6)P3 and Ins(3,4,5,6)P4 into Ins(1,3,5,6)P4 and Ins(1,3,4,5,6)P5, respectively, the postulate remains to be confirmed by enantiomeric studies.
   enzyme: inositol-1,3,4-trisphosphate 5/6-kinase [Arabidopsis thaliana], encoded by AT4G08170; evidence: PMID 23595027
4. D-myo-inositol (1,3,4,5)-tetrakisphosphate + ATP => H+ + D-myo-inositol 1,3,4,5,6-pentakisphosphate + ADP (EC 2.7.1.151; RXN-7184)
   enzyme: polyphosphate 6-kinase [Arabidopsis thaliana], encoded by IPK2β (AT5G61760); evidence: PMID 16107538, 12226109. Note: The Arabidopsis thaliana gene IPK2β encodes a protein with inositol polyphosphate 6-/3-/5-kinase activity. AtIpk2β's 6-/3-kinase activity is predominant, and this enzyme was shown to convert Ins(1,4,5)P3 to Ins(1,3,4,5,6)P5, predominantly via an Ins(1,4,5,6)P4 intermediate. This enzyme was also shown to display a novel 5-kinase activity towards Ins(1,3,4,6)P4 and Ins(1,2,3,4,6)P5. The protein was recombinantly expressed in E.coli and purified to test its substrate specificity. The enzyme was also shown to restore inositol polyphosphate production and the temperature-sensitive growth of ipk2Δ yeast mutant lacking but not that of yeast mutants ipk1Δ or kcs1Δ.
   enzyme: polyphosphate 6-kinase [Arabidopsis thaliana], encoded by IPK2α (AT5G07370); evidence: PMID 16107538, 12226109. Note: The Arabidopsis thaliana gene IPK2α encodes a protein with inositol polyphosphate 6-/3-/5-kinase activity. AtIpk2α 6-/3-kinase activity is predominant, and this enzyme was shown to convert Ins(1,4,5)P3 to Ins(1,3,4,5,6)P5, predominantly via an Ins(1,4,5,6)P4 intermediate. This enzyme was also shown to display a novel 5-kinase activity towards Ins(1,3,4,6)P4 and Ins(1,2,3,4,6)P5. The protein was recombinantly expressed in E.coli and purified to test its substrate specificity. The enzyme was also shown to restore inositol polyphosphate production and the temperature-sensitive growth of ipk2Δ yeast mutant lacking but not that of yeast mutants ipk1Δ or kcs1Δ.
5. ATP + D-myo-inositol 1,3,4,5,6-pentakisphosphate => ADP + phytate + H+ (EC 2.7.1.158; RXN-7163)
   enzyme: polyphosphate 2-kinase [Arabidopsis thaliana], encoded by IPK1 (AT5G42810); evidence: PMID 16107538. Note: The Arabidopsis thaliana gene IPK1 encodes a protein with inositol polyphosphate 2-kinase activity. AtIpk1 was recombinantly expressed in E.coli and purified to test its substrate specificity. In the Arabidopsis thaliana atipk1-1 mutants containing a T-DNA insertion in the IPK1 gene, seed phytate (InsP6) levels are reduced by 83% of that of wild-type Arabidopsis plants. Interestingly, the levels of InsP6 precursors (InsP4 and InsP5) increased significantly leading to the production of a total amount of IPs similar to that of wild-type.
   enzyme: Ins(1,3,4,5,6)P5 2-kinase [Glycine max], gene not recorded; inhibited by potassium chloride, Ca2+; evidence: PMID 7961779. Note: This enzyme catalyzes the preferential conversion of Ins(1,3,4,5,6)P5 to InsP6 but can also utilize Ins(1,4,5,6)P4 as substrate. Mg2+ was shown to be essential yielding maximum activity at 4 mM. KCl acts as a strong inhibitor at 200 mM, although preliminary experiments showed that 50 mM gave optimal activity. This enzyme was purified from extracts of immature soybean seeds.
   follows step 2
[1D-myo-inositol hexakisphosphate biosynthesis I (from Ins(1,4,5)P3)]
6. D-myo-inositol (1,4,5)-trisphosphate + ATP => H+ + D-myo-inositol (1,3,4,5)-tetrakisphosphate + ADP (EC 2.7.1.127; 2.7.1.127-RXN)
   no enzyme is linked to this step in the database
7. D-myo-inositol (1,4,5)-trisphosphate + ATP => H+ + D-myo-inositol (1,4,5,6)-tetrakisphosphate + ADP (EC 2.7.1.151; 2.7.1.151-RXN)
   enzyme: polyphosphate 6-kinase [Arabidopsis thaliana], encoded by IPK2β (AT5G61760); evidence: PMID 16107538, 12226109. Note: The Arabidopsis thaliana gene IPK2β encodes a protein with inositol polyphosphate 6-/3-/5-kinase activity. AtIpk2β's 6-/3-kinase activity is predominant, and this enzyme was shown to convert Ins(1,4,5)P3 to Ins(1,3,4,5,6)P5, predominantly via an Ins(1,4,5,6)P4 intermediate. This enzyme was also shown to display a novel 5-kinase activity towards Ins(1,3,4,6)P4 and Ins(1,2,3,4,6)P5. The protein was recombinantly expressed in E.coli and purified to test its substrate specificity. The enzyme was also shown to restore inositol polyphosphate production and the temperature-sensitive growth of ipk2Δ yeast mutant lacking but not that of yeast mutants ipk1Δ or kcs1Δ.
   enzyme: polyphosphate 6-kinase [Arabidopsis thaliana], encoded by IPK2α (AT5G07370); evidence: PMID 16107538, 12226109. Note: The Arabidopsis thaliana gene IPK2α encodes a protein with inositol polyphosphate 6-/3-/5-kinase activity. AtIpk2α 6-/3-kinase activity is predominant, and this enzyme was shown to convert Ins(1,4,5)P3 to Ins(1,3,4,5,6)P5, predominantly via an Ins(1,4,5,6)P4 intermediate. This enzyme was also shown to display a novel 5-kinase activity towards Ins(1,3,4,6)P4 and Ins(1,2,3,4,6)P5. The protein was recombinantly expressed in E.coli and purified to test its substrate specificity. The enzyme was also shown to restore inositol polyphosphate production and the temperature-sensitive growth of ipk2Δ yeast mutant lacking but not that of yeast mutants ipk1Δ or kcs1Δ.
8. D-myo-inositol (1,4,5,6)-tetrakisphosphate + ATP => H+ + D-myo-inositol 1,3,4,5,6-pentakisphosphate + ADP (EC 2.7.1.151; RXN-7162)
   enzyme: polyphosphate 3-kinase [Arabidopsis thaliana], encoded by IPK2β (AT5G61760); evidence: PMID 16107538, 12226109. Note: The Arabidopsis thaliana gene IPK2β encodes a protein with inositol polyphosphate 6-/3-/5-kinase activity. AtIpk2β's 6-/3-kinase activity is predominant, and this enzyme was shown to convert Ins(1,4,5)P3 to Ins(1,3,4,5,6)P5, predominantly via an Ins(1,4,5,6)P4 intermediate. This enzyme was also shown to display a novel 5-kinase activity towards Ins(1,3,4,6)P4 and Ins(1,2,3,4,6)P5. The protein was recombinantly expressed in E.coli and purified to test its substrate specificity. The enzyme was also shown to restore inositol polyphosphate production and the temperature-sensitive growth of ipk2Δ yeast mutant lacking but not that of yeast mutants ipk1Δ or kcs1Δ.
   enzyme: polyphosphate 3-kinase [Arabidopsis thaliana], encoded by IPK2α (AT5G07370); evidence: PMID 16107538, 12226109. Note: The Arabidopsis thaliana gene IPK2α encodes a protein with inositol polyphosphate 6-/3-/5-kinase activity. AtIpk2α 6-/3-kinase activity is predominant, and this enzyme was shown to convert Ins(1,4,5)P3 to Ins(1,3,4,5,6)P5, predominantly via an Ins(1,4,5,6)P4 intermediate. This enzyme was also shown to display a novel 5-kinase activity towards Ins(1,3,4,6)P4 and Ins(1,2,3,4,6)P5. The protein was recombinantly expressed in E.coli and purified to test its substrate specificity. The enzyme was also shown to restore inositol polyphosphate production and the temperature-sensitive growth of ipk2Δ yeast mutant lacking but not that of yeast mutants ipk1Δ or kcs1Δ.

Genes (8): AT4G33770, AT2G43980, AT5G16760, AT4G08170, IPK2β, IPK2α, Ipk, IPK1
